NBAS-RINT1-ZW10 complex
Homo sapiens, CORUM

The NBAS-RINT1-ZW10 complex likely acts as a tethering complex for retrograde trafficking of COPI vesicles from the Golgi to the endoplasmic reticulum.

Synonyms: NRZ complex
Functions: retrograde vesicle-mediated transport, Golgi to endoplasmic reticulum; membrane; vesicle-mediated transport
Cell line: HeLa cells
Purification: anti tag coimmunoprecipitation; cosedimentation through density gradient; fluorescence microscopy
Reference: PMID 20462495

Subunits (3):
- NBAS (NBAS subunit of NRZ tethering complex): NBAS subunit of NRZ tethering complex
- ZW10 (zw10 kinetochore protein): Centromere/kinetochore protein zw10 homolog
- RINT1 (RAD50 interactor 1): RAD50-interacting protein 1
